Pathway figure: Predicted cobamide biosynthetic and cobamide-dependent pathways in C
Paper: Flexible Cobamide Metabolism in Clostridioides (Clostridium) difficile 630 Δerm. Amanda N. Shelton, et al. J Bacteriol. 2020 Jan;202(2):e00584-19. PMC6941526, F2
Candidate Homo sapiens genes, from OCR of the figure and alias matching: SLTM, DAP

Caption: Predicted cobamide biosynthetic and cobamide-dependent pathways in C. difficile 630 Δerm. The enzymes of the cobamide biosynthesis pathway are shown in blue text, homologs of cobalamin-dependent enzymes are in magenta text, cobalamin-independent isozymes are in green text, and the transporter BtuFCD is shown as a black rectangle. Abbreviations: Cba, cobamide; Cbi, cobinamide; ALA, 5-aminolevulinic acid; rSAM, radical S-adenosylmethionine; NDPs, ribonucleoside diphosphates; NTPs, ribonucleoside triphosphates; dNDPs, deoxyribonucleoside diphosphates; dNTPs, deoxyribonucleoside triphosphates; DAP, 2,4-diaminopentanoate. Standard amino acid abbreviations are used. Enzymes: MetH, cobalamin-dependent methionine synthase; NrdEF, cobalamin-independent, aerobic (oxygen-requiring) (class I) ribonucleotide reductase (RNR); NrdDG, cobalamin-independent, anaerobic (oxygen-sensitive) (class III) RNR; NrdJ, cobalamin-dependent (class II) RNR; QueG, epoxyqueuosine reductase; EutBC, ethanolamine ammonia lyase; CFeSP, corrinoid iron-sulfur protein; OraSE, d-ornithine 4,5-aminomutase.
